Reaction: C100 Medium chain length aliphatic Polyhydroxyalkanote (MNXM1092034) + CoA (MNXM727276) = Pre existent Polyhydroxyalkanoate granule (MNXM1092425) + (R)-Hydroxydecanoyl-CoA (MNXM4928)
Not balanced or not checked.
Compounds:
- C100 Medium chain length aliphatic Polyhydroxyalkanote (MNXM1092034; biggM:C100aPHA)
- CoA (MNXM727276; chebi:57287), C21H32N7O16P3S, charge -4, SMILES CC(C)(COP(=O)([O-])OP(=O)([O-])OC[C@H]1O[C@@H](N2C=NC3=C2N=CN=C3N)[C@H](O)[C@@H]1OP(=O)([O-])[O-])[C@@H](O)C(=O)NCCC(=O)NCCS
- Pre existent Polyhydroxyalkanoate granule (MNXM1092425; biggM:PHAg)
- (R)-Hydroxydecanoyl-CoA (MNXM4928; biggM:R_3hdcoa)

The same reaction in each source database:
- BiGG: Coenzyme A + C100 Medium chain length aliphatic Polyhydroxyalkanote = (R)-Hydroxydecanoyl-CoA + Pre existent Polyhydroxyalkanoate granule

Names: Poly 3 hydroxyalkanoate polymerase

Source identifiers: BiGG PHAP2C100
MetaNetX MNXR160606
